Alpha N-terminal protein methyltransferase 1B (gene METTL11B, UniProt Q5VVY1, HMDBP11869, locus 1q24.2); also called Methyltransferase-like protein 11B, X-Pro-Lys N-terminal protein methyltransferase 1B, NTM1B

Organism: Homo sapiens
EC: 2.1.1.299
Specific function: Alpha-N-methyltransferase that methylates the N-terminus of target proteins containing the N-terminal motif [Ala/Pro/Ser]-Pro-Lys when the initiator Met is cleaved. Specifically catalyzes mono-, di- or tri-methylation of exposed alpha-amino group of Ala or Ser residue in the [Ala/Ser]-Pro-Lys motif and mono- or di-methylation of Pro in the Pro-Pro-Lys motif (By similarity).

Reactions
S-Adenosylmethionine + N-terminal-(A,S)PK-[protein] = S-Adenosylhomocysteine + N-terminal-N,N,N-trimethyl-N-(A,S)PK-[protein] (experimental data)
S-Adenosylmethionine + N-terminal-PPK-[protein] = S-Adenosylhomocysteine + N-terminal-N,N-dimethyl-N-PPK-[protein] (experimental data)

Associated metabolites
S-Adenosylmethionine; S-Adenosylhomocysteine

Gene Ontology
Molecular function: methyltransferase activity